Subunit: NEFL
Organism: Homo sapiens

Complexes listed under this subunit:
- Neurofilament L/H: NEFL, NEFH [SIGNOR]